Protein lipoylation via endogenous pathway in Yersinia enterocolitica serotype O:8 / biotype 1B (strain NCTC 13174 / 8081)

Class: Protein modification

Sub-pathway: protein N(6)-(lipoyl)lysine from octanoyl-[acyl-carrier-protein]
Step 1 of 2: Octanoyltransferase, gene lipB (YE3007), UniProt A1JPR8, EC 2.3.1.181
  octanoyl-[ACP] + L-lysyl-[protein] = N(6)-octanoyl-L-lysyl-[protein] + holo-[ACP] + H(+) [RHEA:17665]
  Location: Cytoplasm
  Evidence for the pathway: by sequence model
Step 2 of 2: Lipoyl synthase, gene lipA (YE3008), UniProt A1JPR9, EC 2.8.1.8
  [[Fe-S] cluster scaffold protein carrying a second [4Fe-4S](2+) cluster] + N(6)-octanoyl-L-lysyl-[protein] + 2 oxidized [2Fe-2S]-[ferredoxin] + 2 S-adenosyl-L-methionine + 4 H(+) = [[Fe-S] cluster scaffold protein] + N(6)-[(R)-dihydrolipoyl]-L-lysyl-[protein] + 4 Fe(3+) + 2 hydrogen sulfide + 2 5'-deoxyadenosine + 2 L-methionine + 2 reduced [2Fe-2S]-[ferredoxin] [RHEA:16585]
  Cofactors: [4Fe-4S] cluster
  Location: Cytoplasm
  Function: Catalyzes the radical-mediated insertion of two sulfur atoms into the C-6 and C-8 positions of the octanoyl moiety bound to the lipoyl domains of lipoate-dependent enzymes, thereby converting the octanoylated domains into lipoylated derivatives.
  Evidence for the pathway: by sequence model
